TMEM223: pathway-derived functional interactions
Reactome functional interaction network. Organism: Homo sapiens.

TMEM223 is functionally linked, without direction, to [same reaction] CMC1, COA1, COA3, COX14, COX4I1, COX4I2, COX5A, COX6C, MT-CO1, PET100, PET117, PNKD, SMIM20, SURF1, TACO1, TIMM21.